Transport; Outer Membrane Porin in Yersinia pestis CO92 (part 2 of 2)
Subsystem of iPC815, a genome-scale metabolic model of Yersinia pestis CO92. It holds 245 reactions and 1 gene.

124. D-fructose transport via diffusion (extracellular to periplasm) (FRUtex)
   D-Fructose [extracellular space] <-> D-Fructose [periplasm]
   Genes: YPO_RS07115
   MetaNetX MNXR99663

125. L-histidine transport via diffusion (extracellular to periplasm) (HIStex)
   L-Histidine [extracellular space] <-> L-Histidine [periplasm]
   Genes: YPO_RS07115
   MetaNetX MNXR100649

126. Guanosine transport via diffusion (extracellular to periplasm) (GSNtex)
   Guanosine [extracellular space] <-> Guanosine [periplasm]
   Genes: YPO_RS07115
   MetaNetX MNXR100433

127. Glutathione (ox) transport via diffusion (extracellular to periplasm) (GTHOXtex)
   Oxidized glutathione [extracellular space] <-> Oxidized glutathione [periplasm]
   Genes: YPO_RS07115
   MetaNetX MNXR100443

128. Glutathione transport via diffusion (extracellular to periplasm) (GTHRDtex)
   Reduced glutathione [extracellular space] <-> Reduced glutathione [periplasm]
   Genes: YPO_RS07115
   MetaNetX MNXR100449

129. L-homoserine transport via diffusion (extracellular to periplasm) (HOMtex)
   L-Homoserine [extracellular space] <-> L-Homoserine [periplasm]
   Genes: YPO_RS07115
   MetaNetX MNXR100678

130. D-fructuronate transport via diffusion (extracellular) (FRUURtex)
   D-Fructuronate [extracellular space] <-> D-Fructuronate [periplasm]
   Genes: YPO_RS07115
   MetaNetX MNXR99659

131. 3-(3-hydroxyphenyl)propionate transport via diffusion (extracellular to periplasm) (HPPPNtex)
   3-(3-hydroxy-phenyl)propionate [extracellular space] <-> 3-(3-hydroxy-phenyl)propionate [periplasm]
   Genes: YPO_RS07115
   MetaNetX MNXR100697

132. L-isoleucine transport via diffusion (extracellular to periplasm) (ILEtex)
   L-Isoleucine [extracellular space] <-> L-Isoleucine [periplasm]
   Genes: YPO_RS07115
   MetaNetX MNXR100824

133. L-fucose transport via diffusion (extracellular to periplasm) (FUCtex)
   L-Fucose [extracellular space] <-> L-Fucose [periplasm]
   Genes: YPO_RS07115
   MetaNetX MNXR99704

134. IMP transport via diffusion (extracellular to periplasm) (IMPtex)
   IMP [extracellular space] <-> IMP [periplasm]
   Genes: YPO_RS07115
   MetaNetX MNXR100831

135. Proton transport via diffusion (extracellular to periplasm) (Htex)
   H+ [extracellular space] <-> H+ [periplasm]
   Genes: YPO_RS07115
   Rhea 34980, 34981; MetaNetX MNXR100765

136. Hexanoate transport via diffusion (extracellular to periplasm) (HXAtex)
   Hexanoate (n-C6:0) [extracellular space] <-> Hexanoate (n-C6:0) [periplasm]
   Genes: YPO_RS07115
   MetaNetX MNXR100750

137. Hypoxanthine transport via diffusion (extracellular to periplasm) (HYXNtex)
   Hypoxanthine [extracellular space] <-> Hypoxanthine [periplasm]
   Genes: YPO_RS07115
   MetaNetX MNXR100749

138. Indole transport via diffusion (extracellular to periplasm) (INDOLEtex)
   Indole [extracellular space] <-> Indole [periplasm]
   Genes: YPO_RS07115
   MetaNetX MNXR100836

139. Inositol transport via diffusion (extracellular to periplasm) (INSTtex)
   Myo-Inositol [extracellular space] <-> Myo-Inositol [periplasm]
   Genes: YPO_RS07115
   Rhea 32867, 32869; MetaNetX MNXR100848

140. L-idonate transport via diffusion (extracellular to periplasm) (IDONtex)
   L-Idonate [extracellular space] <-> L-Idonate [periplasm]
   Genes: YPO_RS07115
   MetaNetX MNXR100804

141. Isethionate transport via diffusion (extracellular to periplasm) (ISETACtex)
   Isethionic acid [extracellular space] <-> Isethionic acid [periplasm]
   Genes: YPO_RS07115
   MetaNetX MNXR100881

142. Fumarate transport via diffusion (extracellular to periplasm) (FUMtex)
   Fumarate [extracellular space] <-> Fumarate [periplasm]
   Genes: YPO_RS07115
   MetaNetX MNXR99715

143. D-glucose 1-phosphate transport via diffusion (G1Ptex)
   D-Glucose 1-phosphate [extracellular space] <-> D-Glucose 1-phosphate [periplasm]
   Genes: YPO_RS07115
   MetaNetX MNXR99849

144. Potassium transport via diffusion (extracellular to periplasm) (Ktex)
   Potassium [extracellular space] <-> Potassium [periplasm]
   Genes: YPO_RS07115
   Rhea 29463, 29464; MetaNetX MNXR100950

145. Lactose transport via diffusion (extracellular to periplasm) (LCTStex)
   Lactose [extracellular space] <-> Lactose [periplasm]
   Genes: YPO_RS07115
   MetaNetX MNXR101027

146. L-leucine transport via diffusion (extracellular to periplasm) (LEUtex)
   L-Leucine [extracellular space] <-> L-Leucine [periplasm]
   Genes: YPO_RS07115
   MetaNetX MNXR101057

147. L-lactate transport via diffusion (extracellular to periplasm) (L_LACtex)
   L-Lactate [extracellular space] <-> L-Lactate [periplasm]
   Genes: YPO_RS07115
   Rhea 34989, 34988; MetaNetX MNXR100999

148. L-lysine transport via diffusion (extracellular to periplasm) (LYStex)
   L-Lysine [extracellular space] <-> L-Lysine [periplasm]
   Genes: YPO_RS07115
   MetaNetX MNXR101269

149. L-Lyxose transport via diffusion (extracellular to periplasm) (LYXtex)
   L-Lyxose [extracellular space] <-> L-Lyxose [periplasm]
   Genes: YPO_RS07115
   MetaNetX MNXR101272

150. Mannose 6-phosphate transport via diffusion (extracellular to periplasm) (MAN6Ptex)
   D-Mannose 6-phosphate [extracellular space] <-> D-Mannose 6-phosphate [periplasm]
   Genes: YPO_RS07115
   MetaNetX MNXR101385

151. D-Malate transport via diffusion (extracellular to periplasm) (MALDtex)
   D-Malate [extracellular space] <-> D-Malate [periplasm]
   Genes: YPO_RS07115
   MetaNetX MNXR101341

152. 2-O-alpha-mannosyl-D-glycerate transport via diffusion (extracellular to periplasm) (MANGLYCtex)
   2(alpha-D-Mannosyl)-D-glycerate [extracellular space] <-> 2(alpha-D-Mannosyl)-D-glycerate [periplasm]
   Genes: YPO_RS07115
   MetaNetX MNXR101395

153. D-mannose transport via diffusion (extracellular to periplasm) (MANtex)
   D-Mannose [extracellular space] <-> D-Mannose [periplasm]
   Genes: YPO_RS07115
   MetaNetX MNXR101402

154. Malate transport via diffusion (extracellular to periplasm) (MALtex)
   L-Malate [extracellular space] <-> L-Malate [periplasm]
   Genes: YPO_RS07115
   MetaNetX MNXR101367

155. Glycero-3-phosphocholine transport via diffusion (extracellular to periplasm) (G3PCtex)
   Sn-Glycero-3-phosphocholine [extracellular space] <-> Sn-Glycero-3-phosphocholine [periplasm]
   Genes: YPO_RS07115
   Rhea 32912, 32911; MetaNetX MNXR99874

156. S-methyl-L-methionine transport via diffusion (extracellular to periplasm) (MMETtex)
   S-Methyl-L-methionine [extracellular space] <-> S-Methyl-L-methionine [periplasm]
   Genes: YPO_RS07115
   MetaNetX MNXR101659

157. Melibiose transport via diffusion (extracellular to periplasm) (MELIBtex)
   Melibiose [extracellular space] -> Melibiose [periplasm]
   Genes: YPO_RS07115
   MetaNetX MNXR138589 Closed in the default model.

158. Mannitol transport via diffusion (extracellular to periplasm) (MNLtex)
   D-Mannitol [extracellular space] <-> D-Mannitol [periplasm]
   Genes: YPO_RS07115
   MetaNetX MNXR101678

159. Manganese (Mn+2) transport via diffusion (extracellular to periplasm) (MNtex)
   Manganese [extracellular space] <-> Manganese [periplasm]
   Genes: YPO_RS07115
   Rhea 28702, 28699; MetaNetX MNXR101670

160. D-methionine transport via diffusion (extracellular to periplasm) (METDtex)
   D-Methionine [extracellular space] <-> D-Methionine [periplasm]
   Genes: YPO_RS07115
   Rhea 34913, 34912; MetaNetX MNXR101473

161. L-methionine S-oxide diffusion (extracellular) (METSOX1tex)
   L-Methionine Sulfoxide [extracellular space] <-> L-Methionine Sulfoxide [periplasm]
   Genes: YPO_RS07115
   MetaNetX MNXR101483

162. Molybdate transport via diffusion (extracellular to periplasm) (MOBDtex)
   Molybdate [extracellular space] <-> Molybdate [periplasm]
   Genes: YPO_RS07115
   Rhea 34909, 34907; MetaNetX MNXR101690

163. L-methionine R-oxide diffusion (extracellular) (METSOX2tex)
   L-methionine-R-sulfoxide [extracellular space] <-> L-methionine-R-sulfoxide [periplasm]
   Genes: YPO_RS07115
   MetaNetX MNXR138593

164. Methanesulfonate transport via diffusion (extracellular to periplasm) (MSO3tex)
   Methanesulfonate [extracellular space] <-> Methanesulfonate [periplasm]
   Genes: YPO_RS07115
   MetaNetX MNXR101742

165. L-methionine transport via diffusion (extracellular to periplasm) (METtex)
   L-Methionine [extracellular space] <-> L-Methionine [periplasm]
   Genes: YPO_RS07115
   MetaNetX MNXR101493

166. Magnesium (Mg+2) transport via diffusion (extracellular to periplasm) (MG2tex)
   Magnesium [extracellular space] <-> Magnesium [periplasm]
   Genes: YPO_RS07115
   Rhea 29827, 29828; MetaNetX MNXR101507

167. Nitrious oxide transport via diffusion (extracellular to periplasm) (N2Otex)
   Nitrous oxide [extracellular space] <-> Nitrous oxide [periplasm]
   Genes: YPO_RS07115
   MetaNetX MNXR101797

168. Glycero-3-phosphoethanolamine transport via diffusion (extracellular to periplasm) (G3PEtex)
   Sn-Glycero-3-phosphoethanolamine [extracellular space] <-> Sn-Glycero-3-phosphoethanolamine [periplasm]
   Genes: YPO_RS07115
   MetaNetX MNXR99884

169. Nicotinic acid transport via diffusion (extracellular to periplasm) (NACtex)
   Nicotinate [extracellular space] <-> Nicotinate [periplasm]
   Genes: YPO_RS07115
   MetaNetX MNXR101808

170. Nickel transport via diffusion (extracellular to periplasm) (NI2tex)
   Nickel [extracellular space] <-> Nickel [periplasm]
   Genes: YPO_RS07115
   Rhea 29833, 29831; MetaNetX MNXR101958

171. Glycerophoglycerol transport via diffusion (extracellular to periplasm) (G3PGtex)
   Glycerophosphoglycerol [extracellular space] <-> Glycerophosphoglycerol [periplasm]
   Genes: YPO_RS07115
   MetaNetX MNXR99886

172. NMN transport via diffusion (extracellular to periplasm) (NMNtex)
   NMN [extracellular space] <-> NMN [periplasm]
   Genes: YPO_RS07115
   Rhea 28485, 28483; MetaNetX MNXR101972

173. Sodium transport via diffusion (extracellular to periplasm) (NAtex)
   Sodium [extracellular space] <-> Sodium [periplasm]
   Genes: YPO_RS07115
   Rhea 34963, 34966; MetaNetX MNXR101804

174. Nitrite transport via diffusion (extracellular to periplasm) (NO2tex)
   Nitrite [extracellular space] <-> Nitrite [periplasm]
   Genes: YPO_RS07115
   Rhea 28983, 28986; MetaNetX MNXR101912

175. Nitrate transport via diffusion (extracellular to periplasm) (NO3tex)
   Nitrate [extracellular space] <-> Nitrate [periplasm]
   Genes: YPO_RS07115
   Rhea 34924, 34926; MetaNetX MNXR101992

176. Glycero-3-phospho-1-inositol transport via diffusion (extracellular to periplasm) (G3PItex)
   Sn-Glycero-3-phospho-1-inositol [extracellular space] <-> Sn-Glycero-3-phospho-1-inositol [periplasm]
   Genes: YPO_RS07115
   Rhea 32918, 32917; MetaNetX MNXR99888

177. Ammonia transport via diffusion (extracellular to periplasm) (NH4tex)
   Ammonium [extracellular space] <-> Ammonium [periplasm]
   Genes: YPO_RS07115
   Rhea 28749, 28748; MetaNetX MNXR101950

178. Nitric oxide transport via diffusion (extracellular to periplasm) (NOtex)
   Nitric oxide [extracellular space] <-> Nitric oxide [periplasm]
   Genes: YPO_RS07115
   MetaNetX MNXR101998

179. Glycerophosphserine transport via diffusion (extracellular to periplasm) (G3PStex)
   Glycerophosphoserine [extracellular space] <-> Glycerophosphoserine [periplasm]
   Genes: YPO_RS07115
   MetaNetX MNXR99893

180. Ornithine transport via diffusion (extracellular to periplasm) (ORNtex)
   Ornithine [extracellular space] <-> Ornithine [periplasm]
   Genes: YPO_RS07115
   MetaNetX MNXR102223

181. Orotate transport via diffusion (extracellular to periplasm) (OROTtex)
   Orotate [extracellular space] <-> Orotate [periplasm]
   Genes: YPO_RS07115
   MetaNetX MNXR102230

182. Glucose 6-phosphate transport via diffusion (extracellular to periplasm) (G6Ptex)
   D-Glucose 6-phosphate [extracellular space] <-> D-Glucose 6-phosphate [periplasm]
   Genes: YPO_RS07115
   MetaNetX MNXR99915

183. D-galactose 1-phosphate transport via diffusion (extracellular to periplasm) (GAL1Ptex)
   Alpha-D-Galactose 1-phosphate [extracellular space] <-> Alpha-D-Galactose 1-phosphate [periplasm]
   Genes: YPO_RS07115
   MetaNetX MNXR99923

184. Phenethylacetaldehyde transport via diffusion (extracellular to periplasm) (PACALDtex)
   Phenylacetaldehyde [extracellular space] <-> Phenylacetaldehyde [periplasm]
   Genes: YPO_RS07115
   MetaNetX MNXR102312

185. Superoxide anion transport via diffusion (extracellular to periplasm) (O2Stex)
   Superoxide anion [extracellular space] <-> Superoxide anion [periplasm]
   Genes: YPO_RS07115
   MetaNetX MNXR102089

186. Oxygen transport via diffusion (extracellular to periplasm) (O2tex)
   O2 [extracellular space] <-> O2 [periplasm]
   Genes: YPO_RS07115
   MetaNetX MNXR102090

187. Beta D-galactose transport via diffusion (extracellular to periplasm) (GALBDtex)
   Beta D-Galactose [extracellular space] <-> Beta D-Galactose [periplasm]
   Genes: YPO_RS07115
   MetaNetX MNXR99953

188. Octanoate transport via diffusion (extracellular to periplasm) (OCTAtex)
   Octanoate (n-C8:0) [extracellular space] <-> Octanoate (n-C8:0) [periplasm]
   Genes: YPO_RS07115
   Rhea 29761, 29762; MetaNetX MNXR99126

189. Phenethylamine transport via diffusion (extracellular to periplasm) (PEAMNtex)
   Phenethylamine [extracellular space] <-> Phenethylamine [periplasm]
   Genes: YPO_RS07115
   Rhea 29745, 29744; MetaNetX MNXR102462

190. Pantothenate transport via diffusion (extracellular to periplasm) (PNTOtex)
   (R)-Pantothenate [extracellular space] <-> (R)-Pantothenate [periplasm]
   Genes: YPO_RS07115
   Rhea 34978, 34975; MetaNetX MNXR103051

191. Propanal transport via diffusion (extracellular to periplasm) (PPALtex)
   Propanal [extracellular space] <-> Propanal [periplasm]
   Genes: YPO_RS07115
   MetaNetX MNXR103071

192. Propionate transport via diffusion (PPAtex)
   Propionate (n-C3:0) [extracellular space] <-> Propionate (n-C3:0) [periplasm]
   Genes: YPO_RS07115
   MetaNetX MNXR103094

193. Phospho-L-serine transport via diffusion (extracellular to periplasm) (PSERtex)
   O-Phospho-L-serine [extracellular space] <-> O-Phospho-L-serine [periplasm]
   Genes: YPO_RS07115
   MetaNetX MNXR103246

194. 3-phenylpropionate transport via diffusion (extracellular to periplasm) (PPPNtex)
   Phenylpropanoate [extracellular space] <-> Phenylpropanoate [periplasm]
   Genes: YPO_RS07115
   Rhea 29748, 29750; MetaNetX MNXR103136

195. Putrescine transport via diffusion (extracellular to periplasm) (PTRCtex)
   Putrescine [extracellular space] <-> Putrescine [periplasm]
   Genes: YPO_RS07115
   MetaNetX MNXR103339

196. Phosphonate transport via diffusion (extracellular to periplasm) (PPTtex)
   Phosphonate [extracellular space] <-> Phosphonate [periplasm]
   Genes: YPO_RS07115
   MetaNetX MNXR103151

197. Pyruvate transport via diffusion (extracellular to periplasm) (PYRtex)
   Pyruvate [extracellular space] <-> Pyruvate [periplasm]
   Genes: YPO_RS07115
   MetaNetX MNXR103384

198. Ribose 5-phosphate transport via diffusion (extracellular to periplasm) (R5Ptex)
   Alpha-D-Ribose 5-phosphate [extracellular space] <-> Alpha-D-Ribose 5-phosphate [periplasm]
   Genes: YPO_RS07115
   MetaNetX MNXR103411

199. L-Prolinylglycine transport via diffusion (extracellular to periplasm) (PROGLYtex)
   L-Prolinylglycine [extracellular space] <-> L-Prolinylglycine [periplasm]
   Genes: YPO_RS07115
   MetaNetX MNXR103191

200. L-proline transport via diffusion (extracellular to periplasm) (PROtex)
   L-Proline [extracellular space] <-> L-Proline [periplasm]
   Genes: YPO_RS07115
   MetaNetX MNXR103213

201. Psicoselysine transporter via diffusion (extracellular) (PSCLYStex)
   Psicoselysine [extracellular space] <-> Psicoselysine [periplasm]
   Genes: YPO_RS07115
   Rhea 28450, 28453; MetaNetX MNXR103228

202. Ribose transport via diffusion (extracellular to periplasm) (RIBtex)
   D-Ribose [extracellular space] <-> D-Ribose [periplasm]
   Genes: YPO_RS07115
   MetaNetX MNXR104036

203. L-rhamnose transport via diffusion (extracellular to periplasm) (RMNtex)
   L-Rhamnose [extracellular space] <-> L-Rhamnose [periplasm]
   Genes: YPO_RS07115
   Rhea 34995, 34998; MetaNetX MNXR104042

204. D-sorbitol transport via diffusion (extracellular to periplasm) (SBTtex)
   D-Sorbitol [extracellular space] <-> D-Sorbitol [periplasm]
   Genes: YPO_RS07115
   MetaNetX MNXR104288

205. Sulfoaceate transport via diffusion (extracellular to periplasm) (SULFACtex)
   Sulfoacetate [extracellular space] <-> Sulfoacetate [periplasm]
   Genes: YPO_RS07115
   MetaNetX MNXR104646

206. L-serine transport via diffusion (extracellular to periplasm) (SERtex)
   L-Serine [extracellular space] <-> L-Serine [periplasm]
   Genes: YPO_RS07115
   Rhea 35033, 35034; MetaNetX MNXR104354

207. Tartrate transport via diffusion (extracellular to periplasm) (TARTRtex)
   L-tartrate [extracellular space] <-> L-tartrate [periplasm]
   Genes: YPO_RS07115
   MetaNetX MNXR104724

208. Taurine transport via diffusion (extracellular to periplasm) (TAURtex)
   Taurine [extracellular space] <-> Taurine [periplasm]
   Genes: YPO_RS07115
   MetaNetX MNXR104733

209. Thiocyanate transport via diffusion (extracellular to periplasm) (TCYNTtex)
   Thiocyanate [extracellular space] <-> Thiocyanate [periplasm]
   Genes: YPO_RS07115
   MetaNetX MNXR104749

210. Shikimate transport via diffusion (extracellular to periplasm) (SKMtex)
   Shikimate [extracellular space] <-> Shikimate [periplasm]
   Genes: YPO_RS07115
   MetaNetX MNXR104394

211. SO2 transport via diffusion (extracellular to periplasm) (SO2tex)
   Sulfur dioxide [extracellular space] <-> Sulfur dioxide [periplasm]
   Genes: YPO_RS07115
   MetaNetX MNXR104456

212. Sulfite transport via diffusion (extracellular to periplasm) (SO3tex)
   Sulfite [extracellular space] <-> Sulfite [periplasm]
   Genes: YPO_RS07115
   MetaNetX MNXR104460

213. Sulfate transport via diffusion (extracellular to periplasm) (SO4tex)
   Sulfate [extracellular space] <-> Sulfate [periplasm]
   Genes: YPO_RS07115
   Rhea 34983, 34984; MetaNetX MNXR104469

214. Spermidine transport via diffusion (extracellular to periplasm) (SPMDtex)
   Spermidine [extracellular space] <-> Spermidine [periplasm]
   Genes: YPO_RS07115
   Rhea 35040, 35039; MetaNetX MNXR104495

215. Thymidine transport via diffusion (extracellular to periplasm) (THMDtex)
   Thymidine [extracellular space] <-> Thymidine [periplasm]
   Genes: YPO_RS07115
   MetaNetX MNXR104821

216. Thiamine transport via diffusion (extracellular to periplasm) (THMtex)
   Thiamin [extracellular space] <-> Thiamin [periplasm]
   Genes: YPO_RS07115
   MetaNetX MNXR131128

217. Phospho-L-threonine transport via diffusion (extracellular to periplasm) (THRPtex)
   L-Threonine O-3-phosphate [extracellular space] <-> L-Threonine O-3-phosphate [periplasm]
   Genes: YPO_RS07115
   MetaNetX MNXR104845

218. Succinate transport via diffusion (extracellular to periplasm) (SUCCtex)
   Succinate [extracellular space] <-> Succinate [periplasm]
   Genes: YPO_RS07115
   MetaNetX MNXR104619

219. L-threonine transport via diffusion (extracellular to periplasm) (THRtex)
   L-Threonine [extracellular space] <-> L-Threonine [periplasm]
   Genes: YPO_RS07115
   Rhea 35022, 35020; MetaNetX MNXR104852

220. Thymine transport via diffusion (extracellular to periplasm) (THYMtex)
   Thymine [extracellular space] <-> Thymine [periplasm]
   Genes: YPO_RS07115
   MetaNetX MNXR104853

221. Trimethylamine N-oxide transport via diffusion (extracellular to periplasm) (TMAOtex)
   Trimethylamine N-oxide [extracellular space] <-> Trimethylamine N-oxide [periplasm]
   Genes: YPO_RS07115
   MetaNetX MNXR104882

222. Trimethylamine transport via diffusion (extracellular to periplasm) (TMAtex)
   Trimethylamine [extracellular space] <-> Trimethylamine [periplasm]
   Genes: YPO_RS07115
   MetaNetX MNXR104884

223. Tungstate transport via diffusion (extracellular to periplasm) (TUNGStex)
   Tungstate [extracellular space] <-> Tungstate [periplasm]
   Genes: YPO_RS07115
   Rhea 32842, 32841; MetaNetX MNXR104979

224. Tyramine transport via diffusion (extracellular to periplasm) (TYMtex)
   Tyramine [extracellular space] <-> Tyramine [periplasm]
   Genes: YPO_RS07115
   MetaNetX MNXR104985

225. Phopho-L-tyrosine transport via diffusion (extracellular to periplasm) (TYRPtex)
   Phosphotyrosine [extracellular space] <-> Phosphotyrosine [periplasm]
   Genes: YPO_RS07115
   MetaNetX MNXR104999

226. L-tyrosine transport via diffusion (extracellular to periplasm) (TYRtex)
   L-Tyrosine [extracellular space] <-> L-Tyrosine [periplasm]
   Genes: YPO_RS07115
   MetaNetX MNXR105002

227. Trehalose transport via diffusion (extracellular to periplasm) (TREtex)
   Trehalose [extracellular space] <-> Trehalose [periplasm]
   Genes: YPO_RS07115
   Rhea 17631, 17632; MetaNetX MNXR104933

228. UDP-N-acetyl-D-glucosamine transport via diffusion (extracellular to periplasm) (UACGAMtex)
   UDP-N-acetyl-D-glucosamine [extracellular space] <-> UDP-N-acetyl-D-glucosamine [periplasm]
   Genes: YPO_RS07115
   MetaNetX MNXR105021

229. L-tryptophan transport via diffusion (extracellular to periplasm) (TRPtex)
   L-Tryptophan [extracellular space] <-> L-Tryptophan [periplasm]
   Genes: YPO_RS07115
   MetaNetX MNXR104949

230. Thiosulfate transport via diffusion (extracellular to periplasm) (TSULtex)
   Thiosulfate [extracellular space] <-> Thiosulfate [periplasm]
   Genes: YPO_RS07115
   Rhea 32808, 32810; MetaNetX MNXR104966

231. UDP-N-acetyl-D-galactosamine transport via diffusion (extracellular to periplasm) (UDPACGALtex)
   UDP-N-acetyl-D-galactosamine [extracellular space] <-> UDP-N-acetyl-D-galactosamine [periplasm]
   Genes: YPO_RS07115
   MetaNetX MNXR105046

232. L-phenylalanine transport via diffusion (extracellular to periplasm) (PHEtex)
   L-Phenylalanine [extracellular space] <-> L-Phenylalanine [periplasm]
   Genes: YPO_RS07115
   Rhea 27952, 27951; MetaNetX MNXR102637

233. UDPgalactose transport via diffusion (extracellular to periplasm) (UDPGALtex)
   UDPgalactose [extracellular space] <-> UDPgalactose [periplasm]
   Genes: YPO_RS07115
   MetaNetX MNXR105061

234. UDP-D-glucuronate transport via diffusion (extracellular to periplasm) (UDPGLCURtex)
   UDP-D-glucuronate [extracellular space] <-> UDP-D-glucuronate [periplasm]
   Genes: YPO_RS07115
   MetaNetX MNXR105066

235. UDPglucose transport via diffusion (extracellular to periplasm) (UDPGtex)
   UDPglucose [extracellular space] <-> UDPglucose [periplasm]
   Genes: YPO_RS07115
   MetaNetX MNXR143086

236. D-xylose transport via diffusion (extracellular to periplasm) (XYLtex)
   D-Xylose [extracellular space] <-> D-Xylose [periplasm]
   Genes: YPO_RS07115
   MetaNetX MNXR105270

237. L-xylulose transport via diffusion (extracellular to periplasm) (XYLUtex)
   L-Xylulose [extracellular space] <-> L-Xylulose [periplasm]
   Genes: YPO_RS07115
   MetaNetX MNXR138931

238. Zinc (Zn+2) transport via diffusion (extracellular to periplasm) (Zn2tex)
   Zinc [extracellular space] <-> Zinc [periplasm]
   Genes: YPO_RS07115
   Rhea 29353, 29351; MetaNetX MNXR105280

239. UMP transport via diffusion (extracellular to periplasm) (UMPtex)
   UMP [extracellular space] <-> UMP [periplasm]
   Genes: YPO_RS07115
   Rhea 27927, 27929; MetaNetX MNXR105127

240. Uracil transport via diffusion (extracellular to periplasm) (URAtex)
   Uracil [extracellular space] <-> Uracil [periplasm]
   Genes: YPO_RS07115
   Rhea 27320, 28622; MetaNetX MNXR105147

241. Phosphate transport via diffusion (extracellular to periplasm) (PItex)
   Phosphate [extracellular space] <-> Phosphate [periplasm]
   Genes: YPO_RS07115
   Rhea 32824, 32826; MetaNetX MNXR102871

242. L-valine transport via diffusion (extracellular to periplasm) (VALtex)
   L-Valine [extracellular space] <-> L-Valine [periplasm]
   Genes: YPO_RS07115
   Rhea 29706, 29703; MetaNetX MNXR105190

243. Xanthine transport via diffusion (extracellular to periplasm) (XANtex)
   Xanthine [extracellular space] <-> Xanthine [periplasm]
   Genes: YPO_RS07115
   MetaNetX MNXR105226

244. XMP transport via diffusion (extracellular to periplasm) (XMPtex)
   Xanthosine 5'-phosphate [extracellular space] <-> Xanthosine 5'-phosphate [periplasm]
   Genes: YPO_RS07115
   MetaNetX MNXR105231

245. Xanthosine transport via diffusion (extracellular to periplasm) (XTSNtex)
   Xanthosine [extracellular space] <-> Xanthosine [periplasm]
   Genes: YPO_RS07115
   MetaNetX MNXR105247